Pathway: L-arginine biosynthesis
Organism: Buchnera aphidicola subsp. Cinara cedri (strain Cc)

Class: Amino-acid biosynthesis

Sub-pathway: L-arginine from L-ornithine and carbamoyl phosphate
Step 2 of 3: Argininosuccinate synthase, gene argG (BCc_032), UniProt Q058D6, EC 6.3.4.5
  L-citrulline + L-aspartate + ATP = 2-(N(omega)-L-arginino)succinate + AMP + diphosphate + H(+) [RHEA:10932]
  Location: Cytoplasm
  Evidence for the pathway: by sequence model
Step 3 of 3: Argininosuccinate lyase, gene argH (BCc_033), UniProt Q058D5, EC 4.3.2.1
  2-(N(omega)-L-arginino)succinate = fumarate + L-arginine [RHEA:24020]
  Location: Cytoplasm
  Evidence for the pathway: by sequence model
